Automatic matches of the figure's words to Homo sapiens gene names (unchecked): GPR176, PDK4, ACLY, SIRT6, ZBTB20, FOXO1
Automatic matches of the figure's words to Mus musculus gene names (unchecked): Gpr176, Pdk4, Acly, Sirt6, Zbtb20, Foxo1

Caption: Modeling the potential cellular roles of three genes upregulated by AnAc in MCF-7 and MDA-MB-231 cells. As indicted in Fig. , MetaCore analysis identified only one pathway for these three common upregulated genes: Transcription Sirtuin6 (SIRT6) regulation and function. AnAc increased GPR176 in both cell lines. GPR176 is a GZ-coupled receptor that decreases cAMP, which would be expected to decrease PKA, both of which would maintain SIRT6 protein by preventing its ubiquitinylation and proteasome-mediated degradation (dashed arrow,+). AnAc increased ZPTB20, a transcriptional repressor that inhibits FOXO1 transcription. SIRT6 deacetylates FOXO1 which decreases its nuclear localization, hence reducing glycolysis, pentose phosphate pathway, lipid metabolism, and cancer stem cell biogenesis. AnAc increased PDK4 in both MCF-7 and MDA-MB-231 cells. PDK4 phosphorylates and inhibits pyruvate dehydrogenase (PDH), which would be expected to decrease acetyl CoA, possibly inhibiting the TCA cycle, oxidative phosphorylation, and FA biosynthesis. Taken together, the observed gene changes are commensurate with the observed ability of AnAc to inhibit the proliferation of these two breast cancer cell lines.
Paper: Transcriptomic response of breast cancer cells to anacardic acid. David J. Schultz, et al. Sci Rep. 2018;8:8063. PMC5966448, F6
Pathway figure: Modeling the potential cellular roles of three genes upregulated by AnAc in MCF-7 and MDA-MB-231 cells
